PPP4C
Organism: Homo sapiens
Modification: phosphorylation
Protein name: Serine/threonine-protein phosphatase 4 catalytic subunit

Substrates and sites (the sources may list a subunit or partner of the modifying enzyme):
- ACACA: Ser80 [SIGNOR; PMID 25050742]
- BANF1: Ser4 [REACH, SIGNOR; PMID 16495336, 24265311, 32192570]
- HDAC3: Ser424 [SIGNOR; PMID 15805470]
- NDEL1: Thr219 [SIGNOR; PMID 18347064]
- RELA: Thr435 [SIGNOR; PMID 15073167]
- TP53BP1: Thr1609 [SIGNOR; PMID 24703952]; Ser1618 [SIGNOR; PMID 24703952]